Per3: innate immunity interactions
Curated in InnateDB. Organism: Mus musculus.

BTRC interacts with Per3 (physical association). anti tag coimmunoprecipitation, kidney cell line, PMID 15917222